RPS17
Organism: Homo sapiens
Identifier: P08708
Protein name: Small ribosomal subunit protein eS17

Regulation collected from pathway and interaction resources:
MAP3K14 (Mitogen-activated protein kinase kinase kinase 14) acts on RPS17 [PhosphoPoint, SPIKE; PMID 14743216, 17145710]
Signalling regulators without a cited paper, each activates RPS17: EIF1, EIF1AX, EIF2S2, EIF5, EIF5B, EIF6, RPS6KB1 [Wang]
FOXP3 (Forkhead box protein P3) regulates transcription of RPS17 [HTRIdb; PMID 20554955]
Binding partners, no direction known: RPS11 [HINT, Wang; PMID 20951136, 35271311]; RPS2 [HINT, Wang; PMID 33961781, 36321656]; RPS21 [HINT, Wang; PMID 25901680, 27665925, 28723557, 31080011, 32268098, 33289941, 36302773]; RPS26 [HINT, Wang; PMID 25901680, 28723557, 29143818, 31160784, 32268098, 32680882, 32687489, 32744497, 36259929, 37020024, 37802027, 38227611, 38641729]; RPS3 [HINT, Wang; PMID 23636399, 25901680, 25957688, 26155016, 27665925, 28723557, 28732596, 29143818, 29401259, 29875412, 31080011, 31160784, 32268098, 32680882, 32687489, 32744497, 32883864, 32908316, 32995777, 33009412, 33208940, 33289941, 33908345, 33961781, 35489072, 35732735, 36259929, 36302773, 36951107, 37020024, 37733586, 37802027, 37992713, 38227611, 38287194, 38641729]; RPS3A [HINT, Wang; PMID 23636399, 25901680, 25957688, 26155016, 27665925, 28723557, 28732596, 29143818, 29401259, 29875412, 31080011, 31160784, 32268098, 32680882, 32687489, 32744497, 32883864, 32908316, 32995777, 33009412, 33208940, 33289941, 35489072, 35732735, 36259929, 36302773, 36951107, 37020024, 37733586, 37802027, 37992713, 38227611, 38287194, 38641729]; RPSA [HINT, Wang; PMID 23636399, 25901680, 25957688, 26155016, 27665925, 28723557, 28732596, 29143818, 29401259, 29875412, 31080011, 31160784, 32268098, 32680882, 32687489, 32744497, 32883864, 32908316, 32995777, 33009412, 33208940, 33289941, 33908345, 33961781, 35489072, 35732735, 36259929, 36302773, 36321656, 36951107, 37020024, 37733586, 37802027, 37992713, 38227611, 38287194, 38641729]

Intercellular roles and location: intracellular